Organism: Homo sapiens

Steps in order:

Step 1. NOTCH3 binds JAG2
Inputs: JAG2 + NTM-NEC 3 heterodimer
Outputs: JAG2:NOTCH3
Location: plasma membrane
Based on a study with mouse NOTCH3 and presumably mouse JAG2 (Jagged2), JAG2 ligand binds to NOTCH3 receptor (Shimizu et al. 2000).
Where:
  NTM-NEC 3 heterodimer = complex of NOTCH3(1572-2321), NOTCH3 Extracellular fragment (NECD3)
  NOTCH3 Extracellular fragment (NECD3): with O-fucosyl-L-threonine at 173, O-fucosyl-L-threonine at 211, O-fucosyl-L-threonine at 250, O-fucosyl-L-threonine at 290, O-fucosyl-L-threonine at 328, O-fucosyl-L-threonine at 445, O-fucosyl-L-serine at 671, O-fucosyl-L-threonine at 748, O-fucosyl-L-serine at 863, O-fucosyl-L-threonine at 938, O-fucosyl-L-threonine at 1098, O-fucosyl-L-serine at 1136, O-fucosyl-L-threonine at 1181, O-fucosyl-L-serine at 1349, O-glucosyl-L-serine at 84, O-glucosyl-L-serine at 125, O-glucosyl-L-serine at 357, O-glucosyl-L-serine at 437, O-glucosyl-L-serine at 475, O-glucosyl-L-serine at 513, O-glucosyl-L-serine at 588, O-glucosyl-L-serine at 626, O-glucosyl-L-serine at 663, O-glucosyl-L-serine at 740, O-glucosyl-L-serine at 893, O-glucosyl-L-serine at 968, O-glucosyl-L-serine at 1128, O-glucosyl-L-serine at 1252
  JAG2:NOTCH3 = complex of JAG2, NTM-NEC 3 heterodimer
References, PMID: 11006133
Next: step 5

Step 2. NOTCH3 binds JAG1
Inputs: NTM-NEC 3 heterodimer + JAG1
Outputs: JAG1:NOTCH3
Location: plasma membrane
Based on a study with mouse proteins, NOTCH3 receptor binds to JAG1 (Jagged1) ligand (Shimizu et al. 1999).
Where:
  JAG1:NOTCH3 = complex of NTM-NEC 3 heterodimer, JAG1
References, PMID: 10079256
Next: step 5

Step 3. NOTCH3 binds DLL4
Inputs: DLL4 + NTM-NEC 3 heterodimer
Outputs: DLL4:NOTCH3
Location: plasma membrane
Binding of NOTCH3 receptor to DLL4 ligand has not been directly demonstrated. DLL4 and NOTCH3 are expressed on neighboring cells in retina (Claxton and Fruttiger 2004) and in endothelium/blood (Indraccolo et al. 2009), and DLL4 significantly and specifically increases NOTCH3 signaling (Indraccolo et al. 2009).
Where:
  DLL4:NOTCH3 = complex of DLL4, NTM-NEC 3 heterodimer
References, PMID: 15533827, 19208840
Next: step 5

Step 4. NOTCH3 binds DLL1
Inputs: DLL1 + NTM-NEC 3 heterodimer
Outputs: DLL1:NOTCH3
Location: plasma membrane
Based on a study with mouse proteins, NOTCH3 receptor binds to DLL1 ligand (Shimizu et al. 2000). The interaction of DLL1 and NOTCH3 is implicated in functional differentiation of activated CD4+ T lymphocytes into type 1 helper T cells (Th1) (Maekawa et al. 2003). The effect of Fringe-mediated modification of NOTCH3 on its interaction with DLL1 is poorly studied (Hou et al. 2012).
Where:
  DLL1:NOTCH3 = complex of DLL1, NTM-NEC 3 heterodimer
References, PMID: 11006133, 22081605, 14563319
Follows, from another pathway: Mature NOTCH heterodimer traffics to the plasma membrane
Next: step 5

Step 5. Ubiquitination of DLL/JAG ligands upon binding to NOTCH3
Inputs: DLL/JAG:NOTCH3 [plasma membrane] + 3 ubiquitin [cytosol]
Outputs: Ub-DLL/JAG:NOTCH3 [plasma membrane]
Catalysed by: MIB/NEURL [cytosol], ubiquitin-protein transferase activity (EC 6.3.2.19)
Based on an analogy with NOTCH1 and NOTCH2, and on studies of Drosophila Notch, NOTCH ligands DLL1, DLL4, JAG1 and JAG2 are assumed to undergo ubiquitination and endocytosis after binding to NOTCH3 in trans. Ubiquitination of DLL/JAG ligands in mammals is performed by orthologues of Drosophila Mindbomb, MIB1, possibly MIB2, and possibly orthologues of Drosophila Neuralized, NEURL and NEURL1B.
Where:
  DLL/JAG:NOTCH3 = any of DLL1:NOTCH3, DLL4:NOTCH3, JAG1:NOTCH3, JAG2:NOTCH3
  ubiquitin = any of RPS27A(1-76), UBA52(1-76), UBB(1-76), UBB(77-152), UBB(153-228), UBC(1-76), UBC(77-152), UBC(153-228), UBC(229-304), UBC(305-380), UBC(381-456), UBC(457-532), UBC(533-608), UBC(609-684)
  Ub-DLL/JAG:NOTCH3 = any of Ub-DLL1:NOTCH3, Ub-DLL4:NOTCH3, Ub-JAG1:NOTCH3, Ub-JAG2:NOTCH3
  Ub-DLL1:NOTCH3 = complex of Ub-DLL1, NTM-NEC 3 heterodimer
  Ub-DLL1: with ubiquitinylated lysine
  Ub-DLL4:NOTCH3 = complex of Ub-DLL4, NTM-NEC 3 heterodimer
  Ub-DLL4: with ubiquitinylated lysine
  Ub-JAG1:NOTCH3 = complex of Ub-JAG1, NTM-NEC 3 heterodimer
  Ub-JAG1: with ubiquitinylated lysine
  Ub-JAG2:NOTCH3 = complex of NTM-NEC 3 heterodimer, Ub-JAG2
  Ub-JAG2: with ubiquitinylated lysine
  MIB/NEURL = any of MIB1, MIB2, NEURL (NEURL1), NEURL1B
Next: step 6

Step 6. NOTCH3-ligand complex is cleaved to produce NEXT3
Inputs: Ub-DLL/JAG:NOTCH3
Outputs: NOTCH3(1629-2321) + Ub-DLL/JAG:NOTCH3(40-1628)
Location: plasma membrane
Catalysed by: ADAM10:Zn2+, metallopeptidase activity
Ligand binding induces a conformational change in NOTCH3, probably through mechanical pulling of NOTCH3 triggered by endocytosis of the receptor-attached ubiquitinated ligand. This conformational change exposes the S2 site in the extracellular region of NOTCH3 and triggers cleavage of NOTCH3 by ADAM10 metalloprotease, generating the membrane-anchored NOTCH3 fragment NEXT3 (Groot et al. 2014). The extracellular NOTCH3 portion remains attached to the ligand presented on the plasma membrane of a neighboring cell.
Where:
  Ub-DLL/JAG:NOTCH3(40-1628) = any of Ub-DLL1:NOTCH3(40-1628), Ub-DLL4:NOTCH3(40-1628), Ub-JAG1:NOTCH3(40-1628), Ub-JAG2:NOTCH3(40-1628)
  Ub-DLL1:NOTCH3(40-1628) = complex of NOTCH3(40-1628), Ub-DLL1
  Ub-DLL4:NOTCH3(40-1628) = complex of NOTCH3(40-1628), Ub-DLL4
  Ub-JAG1:NOTCH3(40-1628) = complex of NOTCH3(40-1628), Ub-JAG1
  Ub-JAG2:NOTCH3(40-1628) = complex of NOTCH3(40-1628), Ub-JAG2
  ADAM10:Zn2+ = complex of ADAM10, Zn2+
References, PMID: 24842903
Next: step 8, step 7

Step 7. NEXT3 is cleaved to produce NICD3
Inputs: NOTCH3(1629-2321) [plasma membrane]
Outputs: NOTCH3(1629-1661) [plasma membrane] + NOTCH3(1662-2321) [cytosol]
Catalysed by: gamma-secretase complex [plasma membrane], aspartic-type endopeptidase activity (active unit: PSEN) (EC 3.4.23.-)
NEXT3 fragment of NOTCH3 is further cleaved at the S3 site by the gamma-secretase complex, containing either PSEN1 (presenilin-1) or PSEN2 (presenilin-2) as the catalytic subunit, which releases the intracellular domain NICD3 into the cytosol (Groot et al. 2014).
Where:
  gamma-secretase complex = complex of NCSTN, APH-1, PSEN, PSENEN
  APH-1 = any of APH1B, APH1A
  PSEN = any of PSEN2, PS1
  PSEN2 = complex of PSEN2(298-448), PSEN2(1-297)
  PS1 = complex of PSEN1(299-467), PSEN1(1-298)
References, PMID: 24842903
Next: step 13, step 8, step 12, step 10

Step 8. NOTCH3 binds WWP2
Inputs: NEXT3,NICD3 + WWP2
Outputs: NEXT3,NICD3:WWP2
Location: cytosol
WWP2, an E3 ubiquitin ligase, can interact with NOTCH3 cleavage products NEXT3 and NICD3 in the cytosol. The interaction involves the PPPY motif in the PEST domain of NOTCH3 (Jung et al. 2014).
Where:
  NEXT3,NICD3 = any of NOTCH3(1629-2321), NOTCH3(1662-2321)
  NEXT3,NICD3:WWP2 = complex of NEXT3,NICD3, WWP2
References, PMID: 25356737
Next: step 9

Step 9. WWP2 ubiquitinates NOTCH3
Inputs: NEXT3,NICD3:WWP2 + ubiquitin
Outputs: Ub-NEXT3,Ub-NICD3:WWP2
Location: cytosol
Catalysed by: NEXT3,NICD3:WWP2, ubiquitin protein ligase activity (active unit: WWP2) (EC 2.3.2.-)
WWP2, an E3 ubiquitin ligase, ubiquitinates NOTCH3 cleavage fragments NEXT3 and NICD3 in the cytosol, targeting them for lysosome-mediated degradation. WWP2 thus negatively regulates NOTCH3 signaling. WWP2 is a putative tumor suppressor whose deletions have been reported in the majority of ovarian carcinomas (Jung et al. 2014).
Where:
  Ub-NEXT3,Ub-NICD3:WWP2 = complex of Ub-NEXT3,Ub-NICD3, WWP2
  Ub-NEXT3,Ub-NICD3 = any of Ub-NEXT3 (NOTCH3), Ub-NICD3 (NOTCH3)
  Ub-NEXT3 (NOTCH3): with ubiquitinylated lysine
  Ub-NICD3 (NOTCH3): with ubiquitinylated lysine
References, PMID: 25356737

Step 10. NOTCH3 binds activated EGFR
Inputs: NOTCH3(1662-2321) [cytosol] + EGF:p-6Y-EGFR dimer [plasma membrane]
Outputs: EGF:p-6Y-EGFR dimer:NICD3 [plasma membrane]
The intracellular domain of NOTCH3 (NICD3) co-immunoprecipitates with ligand activated, autophosphorylated EGFR. Binding of NOTCH3 to EGFR is inhibited by erlotinib treatment, which prevents EGFR activation (Arasada et al. 2014).
Where:
  EGF:p-6Y-EGFR dimer = complex of 2 EGF:Phospho-EGFR
  EGF:Phospho-EGFR = complex of p-6Y-EGFR, EGF
  p-6Y-EGFR: with O4'-phospho-L-tyrosine at 1016, O4'-phospho-L-tyrosine at 1069, O4'-phospho-L-tyrosine at 1092, O4'-phospho-L-tyrosine at 1110, O4'-phospho-L-tyrosine at 1172, O4'-phospho-L-tyrosine at 1197
  EGF:p-6Y-EGFR dimer:NICD3 = complex of NOTCH3(1662-2321), EGF:p-6Y-EGFR dimer
References, PMID: 25125655
Follows, from another pathway: EGFR autophosphorylation
Next: step 11

Step 11. EGFR phosphorylates NOTCH3
Inputs: ATP [cytosol] + EGF:p-6Y-EGFR dimer:NICD3 [plasma membrane]
Outputs: ADP [cytosol] + EGF:p-6Y-EGFR dimer [plasma membrane] + p-Y-NOTCH3(1662-2321) [cytosol]
Catalysed by: EGF:p-6Y-EGFR dimer:NICD3 [plasma membrane], protein tyrosine kinase activity (active unit: EGF:p-6Y-EGFR dimer) (EC 2.7.10.2)
EGFR phosphorylates intracellular domain of NOTCH3 (NICD3) on an unknown tyrosine residue. EGFR signaling inhibits NICD3-mediated transcription. It is not known whether EGFR-mediated phosphorylation of NICD3 affects NICD3 nuclear translocation or the formation of the NOTCH3 coactivator complex. Erlotinib treatment, which inhibits EGFR activation, results in increased NOTCH3 signaling and induction of stem-like phenotype in treated cells (Arasada et al. 2014).
Where:
  p-Y-NOTCH3(1662-2321): with O4'-phospho-L-tyrosine
References, PMID: 25125655

Step 12. NICD3 binds to TACC3
Inputs: TACC3 + NOTCH3(1662-2321)
Outputs: NICD3:TACC3
Location: cytosol
Based on studies in mice, the intracellular domain of NOTCH3, NICD3, binds to transforming acidic coiled-coil protein-3 (TACC3). The interaction involves the ankyrin repeats of NOTCH3. The two proteins co-localize in the cytosol and possibly in the nucleus. TACC3 is implicated as a negative regulator of NOTCH signaling and may compete with NOTCH binding to RPBJ (Bargo et al. 2010).
Where:
  NICD3:TACC3 = complex of TACC3, NOTCH3(1662-2321)
References, PMID: 20804727

Step 13. NICD3 traffics to the nucleus
Inputs: NOTCH3(1662-2321) [cytosol]
Outputs: NOTCH3(1662-2321) [nucleoplasm]
Based on an analogy with Drosophila Notch and its intracellular cleavage product NICD, it is believed that the cytosolic NICD3 translocates to the nucleus (Lecourtois and Schweisguth 1998, Struhl and Adachi 1998).
References, PMID: 9604939, 9651681
Leads on, in another pathway, to: NICD3 binds RBPJ and MAML in the nucleus

Genes (sub-pathways included) (25): ADAM10, APH1A, APH1B, DLL1, DLL4, EGF, EGFR, JAG1, JAG2, MIB1, MIB2, NCSTN, NEURL1, NEURL1B, NOTCH3, PSEN1, PSEN2, PSENEN, RPS27A, TACC3, UBA52, UBB, UBC, WWP2, YBX1

Pathway: NOTCH3 Activation and Transmission of Signal to the Nucleus
Reactome R-HSA-9013507; GO: Notch signaling pathway (GO:0007219)

Part of: Signaling by NOTCH3
Child pathways:
- Noncanonical activation of NOTCH3

NOTCH3 receptor can be activated by DLL/JAG ligands DLL1, JAG1, and JAG2 (Shimizu et al. 2000), as well as DLL4 (Claxton and Fruttiger 2004, Indraccolo et al. 2009). Ligand binding induces a conformational change in NOTCH3, which exposes the S2 site in the extracellular region of NOTCH3. The S2 site is cleaved by ADAM10 metalloprotease, generating the membrane anchored NOTCH3 fragment NEXT3. The NEXT3 fragment of NOTCH3 is further cleaved at the S3 site by the gamma secretase complex, releasing the intracellular domain NICD3 into the cytosol (Groot et al. 2014). Besides DLL/JAG ligands, NOTCH3 signaling can also be activated by binding of NOTCH3 to YBX1 (YB 1) (Rauen et al. 2009). NICD3 traffics to the nucleus where it acts as a transcription factor. WWP2, an E3 ubiquitin ligase, negatively regulates NOTCH3 signaling by ubiquitinating NEXT3 and NICD3 in the cytosol and targeting them for lysosome-mediated degradation (Jung et al. 2014). NOTCH3 signaling is also negatively regulated by binding to TACC3 (Bargo et al. 2010) and by EGFR-mediated phosphorylation (Arasada et al. 2014).
References, PMID: 24842903, 19640841, 25125655, 20804727, 25356737, 10958687, 15533827, 19208840